An enzyme

## Reaction
* S-adenosyl-L-methionine + 3,3'-di-O-methyl-4alpha-mannobiose = S-adenosyl-L-homocysteine + 1,3,3'-tri-O-methyl-4alpha-mannobiose

## Reactions in KEGG
* S-Adenosyl-L-methionine + 3,3'-Di-O-methyl-4alpha-mannobiose <=> S-Adenosyl-L-homocysteine + 1,3,3'-Tri-O-methyl-4alpha-mannobiose (R12632)

## Substrates
* S-adenosyl-L-methionine; 3,3'-di-O-methyl-4alpha-mannobiose

## Products
* S-adenosyl-L-homocysteine; 1,3,3'-tri-O-methyl-4alpha-mannobiose

Name of this enzyme: MMP 1-O-methyltransferase
EC 2.1.1.365
Class: Transferases > Transferring one-carbon groups > Methyltransferases
Systematic name: S-adenosyl-L-methionine:3,3'-di-O-methyl-4alpha-mannobiose 1-O-methyltransferase
Also called: MeT1; 3-O-methylmannose polysaccharide 1-O-methyltransferase

## Comment
* Requires Mg2+. The enzyme, characterized from the bacterium Mycolicibacterium hassiacum, participates in the biosynthesis of 3-O-methylmannose polysaccharides (MMP), which are intracellular polymethylated polysaccharides implicated in the modulation of fatty acid metabolism in nontuberculous mycobacteria. The methylation catalysed by this enzyme was shown to block the reducing end of 3,3'-di-O-methyl-alpha-mannobiose, a probable early precursor of the 3-O-methylmannose polysaccharides.

## Orthologs
* MMP 1-O-methyltransferase (meT1, K24288)

## History
* EC 2.1.1.365 created 2020

## References
* Ripoll-Rozada J et al. Biosynthesis of mycobacterial methylmannose polysaccharides requires a unique 1-O-methyltransferase specific for 3-O-methylated mannosides. Proc Natl Acad Sci U S A 116:835-844 (2019) PMID:30606802
